Kinetic measurements of one enzymatic reaction
Salmonella typhimurium:
  forward direction; 25 °C; concentration(Glucose) 5e-05 to 0.00025 M, concentration(2-Deoxyglucose) 2.5e-05 to 0.0002 M, Ki(Glucose) 2e-05 M
  forward direction; 25 °C; Ki(D-Mannose) 2e-05 M, concentration(2-Deoxyglucose) 2.5e-05 to 0.0002 M, concentration(D-Mannose) 0.0001 to 0.0005 M

Reaction: 2-Deoxyglucose <-> 2-Deoxyglucose (SABIO-RK)